6-Ketoprostaglandin F1 alpha
Cavia, Comparative Toxicogenomics Database, MeSH D015121

Interactions in context:
- EDN1 results in increased secretion of 6-Ketoprostaglandin F1 alpha (PMID 7507780)
